Curated chemical-gene interactions, Comparative Toxicogenomics Database
Organism: Mus musculus

The compound results in decreased expression of protein:
- Mmp13, Mmp14, Mmp2, Mmp3, Mmp9 (PMID 21304274)

Compound: formosanin C (MeSH C067584)
